Kinetic measurements of one enzymatic reaction
Escherichia coli: 4-aminobutyrate transaminase (EC 2.6.1.19), gabT (P22256). Source: Kinetic and crystallographic analysis of active site mutants of Escherichia coli gamma-aminobutyrate aminotransferase (PMID 15723541).
  forward direction; cofactor Pyridoxal phosphate
Escherichia coli: 4-aminobutyrate transaminase (EC 2.6.1.19), gabT (P22256), puuE (P50457). Source: Kinetic and crystallographic analysis of active site mutants of Escherichia coli gamma-aminobutyrate aminotransferase (PMID 15723541).
  forward direction; cofactor Pyridoxal phosphate
Escherichia coli: 4-aminobutyrate transaminase (EC 2.6.1.19), puuE (P50457), gabT (P22256). Source: Kinetic and crystallographic analysis of active site mutants of Escherichia coli gamma-aminobutyrate aminotransferase (PMID 15723541).
  forward direction; cofactor Pyridoxal phosphate; pH 8, 25 °C; concentration(Pyridoxal phosphate) 4e-05 M, concentration(2-Oxoglutarate) 0.0024 M, concentration(D-Glutamate) 0.08 M, kcat 0.00015 ± 3e-05 s^-1
  forward direction; cofactor Pyridoxal phosphate

Reaction: 2-Oxoglutarate + D-Glutamate <-> L-Glutamate + CO2 + Succinate semialdehyde (SABIO-RK)